Caption: Violacein is produced through a 5-step enzymatic process followed by a single non-enzymatic step. Potential side products are shown. The strains constructed in this work typically produced a mixture of violacein (~85–95%) and, the unavoidable side product, deoxyviolacein (~5–15%) with very low to not detectible (Limit of detection: 1 mg/L) production of both other products.
Paper: ePathOptimize: A Combinatorial Approach for Transcriptional Balancing of Metabolic Pathways. J. Andrew Jones, et al. Sci Rep. 2015;5:11301. PMC4650668, F1
Pathway figure: ePathOptimize: A Combinatorial Approach for Transcriptional Balancing of Metabolic Pathways
